Pathway: Lipid metabolism
Organism: Brucella abortus (strain 2308)

Class: Lipid metabolism

Member: Lyso-ornithine lipid O-acyltransferase, gene olsA (BAB1_2153), UniProt Q2YQS9, EC 2.3.1.270
  a lyso-ornithine lipid + a fatty acyl-[ACP] => an N(2)-[(3R)-3-(acyloxy)acyl]-L-ornithine lipid + holo-[ACP] [RHEA:55760] PMID:21249206
  Location: Membrane; Single-pass membrane protein
  Evidence for the pathway: experimental (PMID:21249206)
Member: L-ornithine N(alpha)-acyltransferase, gene olsB (BAB1_0147), UniProt Q2YNY9, EC 2.3.2.30
  a (3R)-hydroxyacyl-[ACP] + L-ornithine => a lyso-ornithine lipid + holo-[ACP] + H(+) [RHEA:20633] PMID:21249206
  Evidence for the pathway: experimental (PMID:21249206)
